Epigenetic and epitranscriptomic mechanisms exploited by Mtb to modulate host immune responses, promote intracellular persistence and their therapeutic implications
Epigenetic Reprogramming by Mycobacterium tuberculosis Secretory Proteins: Implications for Pathogenesis and Therapy. Krishna RV, et al. Antibiotics (Basel). 2026 Jun;15(6). PMC13295639, F2

Epigenetic and epitranscriptomic mechanisms exploited by Mtb to modulate host immune responses, promote intracellular persistence and their therapeutic implications. Mtb alters host DNA methylation, histone modifications, chromatin remodeling, non-coding RNA regulation, and RNA methylation pathways to suppress immune gene expression, impair antimicrobial responses, and facilitate immune evasion. Key therapeutic targets including DNMTs, PRC2, METTL3/14, FTO/ALKBH, histone modifiers, and chromatin remodeling complexes are highlighted as potential strategies to restore host defense mechanisms and autophagy during infection

Automatic matches of the figure's words to Homo sapiens gene names (unchecked): DNMT3A, DNMT3B, METTL14, METTL3, FTO
